OR1F1 (Homo sapiens): relations recorded in Comparative Toxicogenomics Database
Pathway Commons computed the links between genes from records about chemicals. Many just mean that two genes share a chemical or a treatment in the cited papers.

OR1F1 is affected by CGP 52608 [PMID 28238834]; N(alpha)-methyl-L-tryptophan [PMID 31054353]; Resveratrol [PMID 23557933]; benzo[a]pyrene [PMID 27901495]; cadmium atom [PMID 35301059]; cisplatin [PMID 27392435]; crocidolite asbestos [PMID 17331233]; rotenone [PMID 29955902]; silicon dioxide [PMID 25895662]; valproic acid [PMID 25979313].
OR1F1 is in a complex with RORA.